Pathway figure: Hypothetical model to explain the role of GSNOR in incompatible interactions and SAR
Paper: S-Nitrosoglutathione Reductase Affords Protection against Pathogens in Arabidopsis, Both Locally and Systemically. Christine Rustérucci, et al. Plant Physiol. 2007 Mar;143(3):1282-1292. PMC1820916, F6

Caption: Hypothetical model to explain the role of GSNOR in incompatible interactions and SAR. Pathogen recognition initiates H2O2 and NO bursts by activation of NADPH and iNOS, respectively. NO, H2O2, and SA act synergistically in triggering HR and other defense responses (; ). Different branches, which are SA dependent or independent, and mediated or not by NPR1, lead to amplification of the initial signal and effective activation of downstream defense responses (; ; ; ). Key regulators of NO and GSNO levels, which are mutually influenced, are the enzymes involved in NO synthesis and in GSNO catabolism, respectively (; ). Whereas it is well established that GSNO acts as an NO donor, the role of GSNO as a NO sink is controversial and it is still unknown if GSNO acts as a NO donor in these processes, or if it is a bioactive molecule in itself. GSNOR activity is the main regulator of intracellular GSNO and SNO levels as well (; this work), with an emerging pivotal role in regulating important processes such as plant resistance or the ethylene pathway (). We propose that down-regulation of GSNOR, with its concomitant increments of intracellular SNO levels enhances plant immunity. Maintaining appropriate levels of GSNO is also important for SAR. There is no induction of iNOS in the systemic leaves after challenging the plants with avirulent bacteria, but SNO levels rise in those tissues and this is concomitant with SAR establishment. GSNOR might have a key role in the regulation of SNO levels in the systemic leaves, either because GSNO is the phloem-mobile signal for SAR activation and/or because the mobile signal down-regulates GSNOR in the systemic leaves, slowing down GSNO breakdown. In favor of the first hypothesis, there is evidence that GSNOR localizes into the phloem, and could regulate signal transport. However, both hypotheses are not exclusive; for instance, down-regulation of GSNOR gene after wounding, both at local and systemic leaves, has been reported ().
